mTOR pathway is a regulator of iron metabolism, targeted drugs everolimus and temsirolimus target the mTOR pathway to treat ccRCC patients
The Landscape of Iron Metabolism-Related and Methylated Genes in the Prognosis Prediction of Clear Cell Renal Cell Carcinoma. Yanhua Mou, et al. Front Oncol. 2020;10:788. PMC7256878, F7

mTOR pathway is a regulator of iron metabolism, targeted drugs everolimus and temsirolimus target the mTOR pathway to treat ccRCC patients. The VHL/HIF-α axis, which plays a central role in the carcinogenesis of ccRCC, is the main regulator target of iron metabolism. Targeting drugs such as sunitinib, sorafenib, pazopanib, and axitinib targeted at VHL gene pathway. Inactivation of VHL increases the sensitivity of ccRCC to ferroptosis. IRP1 can bind to the iron reaction element of HIF-2α mRNA and inhibits its translation. Tempol, an IRP1-activated drug, inhibits HIF-2α and HIF-1α protein levels. PT2399 and PT2385 are inhibitors of HIF-2α.
